Transport systems of one family in the Transporter Classification Database (α-Type Channels).

Substrates: ion
Protein: YP_013610331.1

Substrates: ion
Protein: DBA36967.1

Substrates: ion
Protein: awk49439.1

Substrates: ion
Protein: YP_010797748.1

Substrates: ion
Protein: UTQ50596.1

Substrates: ion
Protein: DBA37094.1

Substrates: ion
Protein: WZW82074.1

This is Family 1.A.166 (TC 1.A.166).